# L20_leader regulon

Organism: Lactobacillus acidophilus NCFM
Source: RegPrecise 3
Regulator type: RNA regulatory element
Size: 3 genes in 1 operons
Method: comparative genomics reconstruction; positions are relative to the first gene's start codon

Regulated operons:
- infC-rpmI-rplT. Element: TGAGAACAAGAAGAA... at -220 (score 74.7). Genes: infC (LBA1538): Translation initiation factor 3; rpmI (LBA1537): LSU ribosomal protein L35p; rplT (LBA1536): LSU ribosomal protein L20p.

Biological process: Ribosome biogenesis
Regulator family: RF00558
Regulog: L20_leader - Lactobacillaceae
